V4-2: pathway-derived functional interactions
Reactome functional interaction network. Organism: Homo sapiens.

- V4-2 acts on [catalysis, same complex, shared input] VAV1, VAV2, VAV3.
- V4-2 acts on [catalysis] BTK, C2, C4A, C4B, GAB2, GRAP2, GRB2, ITK, LAT, LAT2, LCP2, PRKCQ, RAC1, SHC1, SOS1, TEC.
- V4-2 acts on and is acted on by [activation, catalysis, same complex, shared input] C1QA, C1QB, C1QC.
- V4-2 acts on and is acted on by [catalysis, same complex, shared input] CD247, CD3G, FCGR1A, FCGR2A, FCGR3A, IGHG1, IGHG2, IGHG3, IGHG4, IGHV, IGHV1-2, IGHV1-46, IGHV1-69, IGHV2-5, IGHV2-70, IGHV3-11, IGHV3-13, IGHV3-23, IGHV3-30, IGHV3-33, IGHV3-48, IGHV3-53, IGHV3-7, IGHV3-9, IGHV4-34, IGHV4-39, IGHV4-59, IGHV7-81, IGLC1, IGLC2, IGLC3, IGLC6, IGLC7, PLCG1, PLCG2, SYK.
- V4-2 acts on and is acted on by [catalysis, shared input] IGKC, IGKV1-12, IGKV1-16, IGKV1-17, IGKV1-33, IGKV1-39, IGKV1-5, IGKV1D-12, IGKV1D-16, IGKV2-29, IGKV2-30, IGKV2D-28, IGKV2D-30, IGKV2D-40, IGKV3-11, IGKV3-15, IGKV3-20, IGKV3D-20, IGKV4-1, IGKV5-2, IGLV, IGLV1-40, IGLV1-44, IGLV1-47, IGLV1-51, IGLV2-11, IGLV2-14, IGLV2-23, IGLV2-8, IGLV3-1, IGLV3-19, IGLV3-21, IGLV3-25, IGLV3-27, IGLV6-57, IGLV7-43, V1-11, V1-13, V1-16, V1-20, V1-3, V1-5, V1-7, V1-9, V2-11, V2-15, V2-17, V2-19, V2-8, V3-2, V3-3, V3-4, V4-1, V4-6, V5-1, V5-4, V5-6.
- V4-2 is acted on by [activation] CRP.
- V4-2 is acted on by [catalysis, same complex] LYN.
- V4-2 is acted on by [catalysis] FGR, FYN, HCK, SRC, YES1.
- V4-2 is functionally linked, without direction, to [same complex, shared input] CRK, DOCK1, ELMO1, ELMO2, FCAMR, FCER1A, FCER1G, FCGR2B, MS4A2, PIK3CA, PIK3CB, PIK3R1, PIK3R2, SERPING1.
- V4-2 is functionally linked, without direction, to [same complex] AMBP, C1R, C1S, IGHA1, IGHA2, IGHE, JCHAIN.
- V4-2 is functionally linked, without direction, to [shared input] ACTR2, ACTR3, ARPC1A, ARPC1B, ARPC2, ARPC3, ARPC4, ARPC5, MYH2, MYO1C.